Cadmium Chloride (part 16 of 32)
Mus musculus, Comparative Toxicogenomics Database, MeSH D019256

- [Cadmium Chloride results in increased abundance of Cadmium] which results in decreased expression of MIR5099 mRNA (PMID 28892167)
- [Cadmium Chloride results in increased abundance of Cadmium] which results in decreased expression of MIR5121 mRNA (PMID 28892167)
- [Cadmium Chloride results in increased abundance of Cadmium] which results in increased expression of MIR539 mRNA (PMID 28892167)
- [Cadmium Chloride results in increased abundance of Cadmium] which results in decreased expression of MIR542 mRNA (PMID 28892167)
- [Cadmium Chloride results in increased abundance of Cadmium] which results in increased expression of MIR543 mRNA (PMID 28892167)
- [Cadmium Chloride results in increased abundance of Cadmium] which results in increased expression of MIR551B mRNA (PMID 28892167)
- [Cadmium Chloride results in increased abundance of Cadmium] which results in increased expression of MIR5618 mRNA (PMID 37236586)
- [Cadmium Chloride results in increased abundance of Cadmium] which results in decreased expression of MIR5625 mRNA (PMID 28892167)
- [Cadmium Chloride results in increased abundance of Cadmium] which results in decreased expression of MIR672 mRNA (PMID 28892167)
- [Cadmium Chloride results in increased abundance of Cadmium] which results in decreased expression of MIR687 mRNA (PMID 37236586)
- [Cadmium Chloride results in increased abundance of Cadmium] which results in decreased expression of MIR7212 mRNA (PMID 37236586)
- [Cadmium Chloride results in increased abundance of Cadmium] which results in increased expression of MIR741 mRNA (PMID 28892167)
- [Cadmium Chloride results in increased abundance of Cadmium] which results in increased expression of MIR7B mRNA (PMID 28892167)
- [Cadmium Chloride results in increased abundance of Cadmium] which results in decreased expression of MIR93 mRNA (PMID 28892167)
- [Cadmium Chloride results in increased abundance of Cadmium] which results in decreased expression of MIRG mRNA (PMID 37325564)
- [Cadmium Chloride results in increased abundance of Cadmium] which results in increased expression of MIS12 mRNA (PMID 37236586)
- [Cadmium Chloride results in increased abundance of Cadmium] which results in increased expression of MITD1 mRNA (PMID 37236586)
- [Cadmium Chloride results in increased abundance of Cadmium] which results in increased expression of MIX23 mRNA (PMID 37236586)
- [Cadmium Chloride results in increased abundance of Cadmium] which results in increased expression of MKNK2 mRNA (PMID 37236586)
- [Cadmium Chloride results in increased abundance of Cadmium] which results in increased expression of MLEC mRNA (PMID 28111341)
- [Cadmium Chloride results in increased abundance of Cadmium] which results in increased expression of MLF2 mRNA (PMID 28111341)
- [Cadmium Chloride results in increased abundance of Cadmium] which results in decreased expression of MLH3 mRNA (PMID 37236586)
- Melatonin inhibits the reaction [Cadmium Chloride results in increased phosphorylation of MLKL protein] (PMID 35844137)
- [Cadmium Chloride results in increased abundance of Cadmium] which results in increased expression of MLLT10 mRNA (PMID 28111341)
- [Cadmium Chloride results in increased abundance of Cadmium] which results in increased expression of MLLT11 mRNA (PMID 37236586)
- [Cadmium Chloride results in increased abundance of Cadmium] which results in decreased expression of MLLT3 mRNA (PMID 37236586)
- [Cadmium Chloride results in increased abundance of Cadmium] which results in increased expression of MLLT3 mRNA (PMID 28111341)
- [Cadmium Chloride results in increased abundance of Cadmium] which results in decreased expression of MLLT6 mRNA (PMID 37236586)
- [Cadmium Chloride results in increased abundance of Cadmium] which results in decreased expression of MLST8 mRNA (PMID 37236586)
- [Cadmium Chloride results in increased abundance of Cadmium] which affects the expression of MLX mRNA (PMID 28111341)
- [Cadmium Chloride results in increased abundance of Cadmium] which results in decreased expression of MLXIP mRNA (PMID 28111341)
- [Cadmium Chloride results in increased abundance of Cadmium] which results in decreased expression of MMAB mRNA (PMID 37325564)
- [Cadmium Chloride results in increased abundance of Cadmium] which results in increased expression of MMAB mRNA (PMID 37236586)
- [Cadmium Chloride results in increased abundance of Cadmium] which results in increased expression of MMACHC mRNA (PMID 37236586)
- [Cadmium Chloride results in increased abundance of Cadmium] which results in increased expression of MMP19 mRNA (PMID 37236586)
- [Cadmium Chloride results in increased abundance of Cadmium] which results in increased expression of MMP2 protein (PMID 31048218)
- tetrahydrocurcumin inhibits the reaction [Cadmium Chloride results in increased expression of MMP2 protein] (PMID 25502771)
- [Cadmium Chloride results in increased abundance of Cadmium] which results in increased expression of MMP24 mRNA (PMID 28111341)
- [Cadmium Chloride results in increased abundance of Cadmium] which results in increased expression of MMP25 mRNA (PMID 28111341)
- [Cadmium Chloride results in increased abundance of Cadmium] which affects the expression of MMP28 mRNA (PMID 28111341)
- [Cadmium Chloride results in increased abundance of Cadmium] which results in increased expression of MMP3 protein (PMID 34791780)
- caffeic acid phenethyl ester inhibits the reaction [[Cadmium Chloride results in increased abundance of Cadmium] which results in increased expression of MMP3 protein] (PMID 34791780)
- [Cadmium Chloride results in increased abundance of Cadmium] which results in decreased expression of MMP8 mRNA (PMID 37236586)
- [Cadmium Chloride results in increased abundance of Cadmium] which results in increased expression of MMP9 protein (PMID 31793751)
- tetrahydrocurcumin inhibits the reaction [Cadmium Chloride results in increased expression of MMP9 protein] (PMID 25502771)
- [Cadmium Chloride results in increased abundance of Cadmium] which results in decreased expression of MMS19 mRNA (PMID 37236586)
- [Cadmium Chloride results in increased abundance of Cadmium] which results in decreased expression of MNT mRNA (PMID 37325564)
- [Cadmium Chloride results in increased abundance of Cadmium] which results in decreased expression of MOB1B mRNA (PMID 37236586)
- [Cadmium Chloride results in increased abundance of Cadmium] which results in decreased expression of MOCS2 mRNA (PMID 37236586)
- [Cadmium Chloride results in increased abundance of Cadmium] which results in increased expression of MOGAT1 mRNA (PMID 37236586)
- [Cadmium Chloride results in increased abundance of Cadmium] which affects the expression of MON1B mRNA (PMID 37236586)
- [Cadmium Chloride results in increased abundance of Cadmium] which results in increased expression of MON1B mRNA (PMID 37236586)
- [Cadmium Chloride results in increased abundance of Cadmium] which results in decreased expression of MOSMO mRNA (PMID 37236586)
- MT3 affects the reaction [Cadmium Chloride affects the expression of MOSPD3 mRNA] (PMID 20371981)
- [Cadmium Chloride results in increased abundance of Cadmium] which results in decreased expression of MOV10 mRNA (PMID 37325564)
- [Cadmium Chloride results in increased abundance of Cadmium] which results in increased expression of MOV10 mRNA (PMID 37236586)
- [Cadmium Chloride results in increased abundance of Cadmium] which results in increased expression of MPEG1 mRNA (PMID 37236586)
- MT1 affects the reaction [Cadmium Chloride results in increased expression of MPG mRNA] (PMID 11958953)
- MT2 affects the reaction [Cadmium Chloride results in increased expression of MPG mRNA] (PMID 11958953)
- butane-2,3-dione thiosemicarbazone oxime inhibits the reaction [Cadmium Chloride results in increased activity of MPO protein] (PMID 23038000)
- Carnosine inhibits the reaction [Cadmium Chloride results in increased activity of MPO protein] (PMID 19748544)
- fargesin inhibits the reaction [Cadmium Chloride results in increased activity of MPO protein] (PMID 35983679)
- [Cadmium Chloride results in increased abundance of Cadmium] which results in increased expression of MPP1 mRNA (PMID 37236586)
- [Methylnitronitrosoguanidine co-treated with Cadmium Chloride] results in decreased expression of MPP1 mRNA (PMID 19840844)
- [Cadmium Chloride results in increased abundance of Cadmium] which results in decreased expression of MPP7 mRNA (PMID 37236586)
- [Cadmium Chloride results in increased abundance of Cadmium] which results in increased expression of MPPE1 mRNA (PMID 37236586)
- [Cadmium Chloride results in increased abundance of Cadmium] which results in increased expression of MPRIP mRNA (PMID 28111341)
- [Cadmium Chloride results in increased abundance of Cadmium] which results in increased expression of MPST mRNA (PMID 37236586)
- [Cadmium Chloride results in increased abundance of Cadmium] which results in increased expression of MPV17L mRNA (PMID 37236586)
- [Cadmium Chloride results in increased abundance of Cadmium] which results in decreased expression of MPV17L2 mRNA (PMID 37236586)
- [Cadmium Chloride results in increased abundance of Cadmium] which results in increased expression of MR1 mRNA (PMID 37236586)
- [Cadmium Chloride results in increased abundance of Cadmium] which results in decreased expression of MRAP mRNA (PMID 37236586)
- [Cadmium Chloride results in increased abundance of Cadmium] which results in increased expression of MRC1 protein (PMID 33359024)
- [Cadmium Chloride results in increased abundance of Cadmium] which results in decreased expression of MREG mRNA (PMID 37236586)
- [Cadmium Chloride results in increased abundance of Cadmium] which results in increased expression of MRGPRG mRNA (PMID 37325564)
- [Cadmium Chloride results in increased abundance of Cadmium] which results in decreased expression of MRI1 mRNA (PMID 37236586)
- [Cadmium Chloride results in increased abundance of Cadmium] which results in increased expression of MRM1 mRNA (PMID 28111341)
- [Cadmium Chloride results in increased abundance of Cadmium] which results in decreased expression of MROH7 mRNA (PMID 37325564)
- [Cadmium Chloride results in increased abundance of Cadmium] which results in increased expression of MRPL11 mRNA (PMID 37236586)
- [Cadmium Chloride results in increased abundance of Cadmium] which results in increased expression of MRPL12 mRNA (PMID 37236586)
- [Cadmium Chloride results in increased abundance of Cadmium] which results in increased expression of MRPL14 mRNA (PMID 37236586)
- [Cadmium Chloride results in increased abundance of Cadmium] which results in increased expression of MRPL4 mRNA (PMID 37236586)
- [Cadmium Chloride results in increased abundance of Cadmium] which results in decreased expression of MRPL40 mRNA (PMID 37236586)
- [Cadmium Chloride results in increased abundance of Cadmium] which results in increased expression of MRPL48 mRNA (PMID 37236586)
- [Cadmium Chloride results in increased abundance of Cadmium] which results in decreased expression of MRPL57 mRNA (PMID 37236586)
- [Cadmium Chloride results in increased abundance of Cadmium] which results in decreased expression of MRPS10 mRNA (PMID 37236586)
- [Cadmium Chloride results in increased abundance of Cadmium] which results in decreased expression of MRPS12 mRNA (PMID 37325564)
- [Cadmium Chloride results in increased abundance of Cadmium] which results in increased expression of MRPS15 mRNA (PMID 37236586)
- [Cadmium Chloride results in increased abundance of Cadmium] which results in decreased expression of MRPS16 mRNA (PMID 37236586)
- [Cadmium Chloride results in increased abundance of Cadmium] which results in increased expression of MRPS22 mRNA (PMID 37325564)
- [Cadmium Chloride results in increased abundance of Cadmium] which results in decreased expression of MRPS27 mRNA (PMID 37236586)
- [Cadmium Chloride results in increased abundance of Cadmium] which results in decreased expression of MRPS33 mRNA (PMID 37236586)
- [Cadmium Chloride results in increased abundance of Cadmium] which results in increased expression of MRPS34 mRNA (PMID 28111341)
- [Cadmium Chloride results in increased abundance of Cadmium] which results in increased expression of MRTO4 mRNA (PMID 37325564)
- [Cadmium Chloride results in increased abundance of Cadmium] which results in decreased expression of MS4A6C mRNA (PMID 37236586)
- [Cadmium Chloride results in increased abundance of Cadmium] which results in decreased expression of MSANTD4 mRNA (PMID 37236586)
- [Cadmium Chloride results in increased abundance of Cadmium] which results in increased expression of MSC mRNA (PMID 37236586)
- [Cadmium Chloride results in increased abundance of Cadmium] which results in decreased expression of MSH3 mRNA (PMID 37325564)
- MT1 affects the reaction [Cadmium Chloride results in increased expression of MSH3 mRNA] (PMID 11958953)
- MT2 affects the reaction [Cadmium Chloride results in increased expression of MSH3 mRNA] (PMID 11958953)
- [Cadmium Chloride results in increased abundance of Cadmium] which results in decreased expression of MSI2 mRNA (PMID 37236586)
- [Cadmium Chloride results in increased abundance of Cadmium] which results in decreased expression of MSL1 mRNA (PMID 37236586)
- [Cadmium Chloride results in increased abundance of Cadmium] which results in decreased expression of MSL2 mRNA (PMID 37236586)
- [Cadmium Chloride results in increased abundance of Cadmium] which results in increased expression of MSLN mRNA (PMID 37325564)
- [Cadmium Chloride results in increased abundance of Cadmium] which results in increased expression of MSRA mRNA (PMID 37236586)
- [Cadmium Chloride results in increased abundance of Cadmium] which results in decreased expression of MSRB1 mRNA (PMID 37325564)
- [Cadmium Chloride results in increased abundance of Cadmium] which results in increased expression of MSRB1 mRNA (PMID 37236586)
- [Cadmium Chloride results in increased abundance of Cadmium] which results in increased expression of MSRB3 mRNA (PMID 37236586)
- 1,2-bis(2-aminophenoxy)ethane N,N,N',N'-tetraacetic acid acetoxymethyl ester inhibits the reaction [Cadmium Chloride results in increased expression of MT1 mRNA] (PMID 11551972)
- 1-(5-Isoquinolinesulfonyl)-2-Methylpiperazine inhibits the reaction [Cadmium Chloride results in increased expression of MT1 mRNA] (PMID 11551972, 15142038)
- 2-(4-morpholinyl)-8-phenyl-4H-1-benzopyran-4-one inhibits the reaction [Cadmium Chloride results in increased expression of MT1 mRNA] (PMID 11551972)
- bisindolylmaleimide I inhibits the reaction [Cadmium Chloride results in increased expression of MT1 mRNA] (PMID 11551972, 15142038)
- [Cadmium Chloride results in increased abundance of Cadmium] which results in increased expression of MT1 mRNA (PMID 31048218, 32645461, 33387572)
- [Cadmium Chloride results in increased abundance of Cadmium] which results in increased expression of MT1 protein (PMID 31048218)
- Dichlororibofuranosylbenzimidazole inhibits the reaction [Cadmium Chloride results in increased expression of MT1 mRNA] (PMID 15142038)
- Dicumarol inhibits the reaction [Cadmium Chloride results in increased expression of MT1 mRNA] (PMID 11551972, 15142038)
- [Methylnitronitrosoguanidine co-treated with Cadmium Chloride] results in increased expression of MT1 mRNA (PMID 19840844)
- MT1 affects the reaction [Cadmium Chloride results in decreased expression of XPA mRNA] (PMID 11958953)
- MT1 affects the reaction [Cadmium Chloride results in increased expression of NQO1 mRNA] (PMID 11958953)
- MT1 affects the reaction [Cadmium Chloride results in increased expression of PMS2 mRNA] (PMID 11958953)
- MT1 affects the reaction [Cadmium Chloride results in increased expression of RAD23A mRNA] (PMID 11958953)
- MT1 affects the reaction [Cadmium Chloride results in increased expression of RAD23B mRNA] (PMID 11958953)
- MT1 affects the reaction [Cadmium Chloride results in increased expression of RAD50 mRNA] (PMID 11958953)
- MT1 affects the reaction [Cadmium Chloride results in increased expression of SQSTM1 mRNA] (PMID 11958953)
- MT1 affects the reaction [Cadmium Chloride results in increased expression of UNG mRNA] (PMID 11958953)
- MT1 affects the susceptibility to [Cadmium Chloride co-treated with sodium arsenite] (PMID 10924798)
- [MT1 gene mutant form co-treated with MT2 gene mutant form] results in increased susceptibility to Cadmium Chloride (PMID 22914987)
- MT1 gene mutant form promotes the reaction [Cadmium Chloride results in decreased expression of RETN mRNA] (PMID 23921151)
- MT1 gene mutant form results in increased susceptibility to Cadmium Chloride (PMID 23880315, 23921151)
- [MT1 gene mutant form results in increased susceptibility to Cadmium Chloride] which results in decreased expression of PLIN1 mRNA (PMID 23921151)
- [MT1 gene mutant form results in increased susceptibility to Cadmium Chloride] which results in decreased expression of PNPLA2 mRNA (PMID 23921151)
- [MT1 gene mutant form results in increased susceptibility to Cadmium Chloride] which results in decreased expression of PPARG mRNA (PMID 23921151)
- [MT1 gene mutant form results in increased susceptibility to Cadmium Chloride] which results in decreased expression of RETN mRNA (PMID 23921151)
- [MT1 gene mutant form results in increased susceptibility to Cadmium Chloride] which results in decreased expression of SLC2A1 protein (PMID 23880315)
- [MT1 gene mutant form results in increased susceptibility to Cadmium Chloride] which results in increased expression of SERPINE1 mRNA (PMID 23921151)
- [MT1 gene mutant form results in increased susceptibility to Cadmium Chloride] which results in increased expression of TRP53 protein (PMID 23880315)
- [MT1 gene mutant form results in increased susceptibility to Cadmium Chloride] which results in increased phosphorylation of PLIN1 protein (PMID 23921151)
- MT1 protein results in decreased susceptibility to Cadmium Chloride (PMID 15795095)
- MT1 protein results in increased susceptibility to Cadmium Chloride (PMID 16150881)
- NFE2L2 gene mutant form inhibits the reaction [Cadmium Chloride results in increased expression of MT1 mRNA] (PMID 26827822)
- NFE2L2 promotes the reaction [Cadmium Chloride results in increased expression of MT1 mRNA] (PMID 39938575)
- NFE2L2 promotes the reaction [Cadmium Chloride results in increased expression of MT1 protein] (PMID 39938575)
- NFE2L2 protein affects the reaction [[Cadmium Chloride results in increased abundance of Cadmium] which results in increased expression of MT1 mRNA] (PMID 33398418)
- NFE2L2 protein promotes the reaction [Cadmium Chloride results in increased expression of MT1 mRNA] (PMID 26827822)
- Ro 31-8220 inhibits the reaction [Cadmium Chloride results in increased expression of MT1 mRNA] (PMID 11551972)
- Sodium Selenite inhibits the reaction [Cadmium Chloride results in increased expression of MT1 mRNA] (PMID 11551972)
- Staurosporine inhibits the reaction [Cadmium Chloride results in increased expression of MT1 mRNA] (PMID 15142038)
- [Verteporfin co-treated with XMU-MP-1] promotes the reaction [Cadmium Chloride results in increased expression of MT1 mRNA] (PMID 35027733)
- Wortmannin inhibits the reaction [Cadmium Chloride results in increased expression of MT1 mRNA] (PMID 11551972)
- XMU-MP-1 promotes the reaction [Cadmium Chloride results in increased expression of MT1 mRNA] (PMID 35027733)
- 4-(2-aminoethyl)benzenesulfonylfluoride inhibits the reaction [Cadmium Chloride results in increased expression of MT2 protein] (PMID 23376140)
- Cadmium Chloride deficiency affects the reaction [Cadmium Chloride results in increased expression of MT2 mRNA] (PMID 29408670)
- [Cadmium Chloride results in increased abundance of Cadmium] which results in increased expression of MT2 mRNA (PMID 32645461, 33387572, 33398418)
- MT2 affects the reaction [Cadmium Chloride results in decreased expression of XPA mRNA] (PMID 11958953)
- MT2 affects the reaction [Cadmium Chloride results in increased expression of NQO1 mRNA] (PMID 11958953)
- MT2 affects the reaction [Cadmium Chloride results in increased expression of PMS2 mRNA] (PMID 11958953)
- MT2 affects the reaction [Cadmium Chloride results in increased expression of RAD23A mRNA] (PMID 11958953)
- MT2 affects the reaction [Cadmium Chloride results in increased expression of RAD23B mRNA] (PMID 11958953)
- MT2 affects the reaction [Cadmium Chloride results in increased expression of RAD50 mRNA] (PMID 11958953)
- MT2 affects the reaction [Cadmium Chloride results in increased expression of SQSTM1 mRNA] (PMID 11958953)
- MT2 affects the reaction [Cadmium Chloride results in increased expression of UNG mRNA] (PMID 11958953)
- MT2 affects the susceptibility to [Cadmium Chloride co-treated with sodium arsenite] (PMID 10924798)
- MT2 gene mutant form promotes the reaction [Cadmium Chloride results in decreased expression of RETN mRNA] (PMID 23921151)
- MT2 gene mutant form results in increased susceptibility to Cadmium Chloride (PMID 23880315, 23921151)
- [MT2 gene mutant form results in increased susceptibility to Cadmium Chloride] which results in decreased expression of PLIN1 mRNA (PMID 23921151)
- [MT2 gene mutant form results in increased susceptibility to Cadmium Chloride] which results in decreased expression of PNPLA2 mRNA (PMID 23921151)
- [MT2 gene mutant form results in increased susceptibility to Cadmium Chloride] which results in decreased expression of PPARG mRNA (PMID 23921151)
- [MT2 gene mutant form results in increased susceptibility to Cadmium Chloride] which results in decreased expression of RETN mRNA (PMID 23921151)
- [MT2 gene mutant form results in increased susceptibility to Cadmium Chloride] which results in decreased expression of SLC2A1 protein (PMID 23880315)
- [MT2 gene mutant form results in increased susceptibility to Cadmium Chloride] which results in increased expression of SERPINE1 mRNA (PMID 23921151)
- [MT2 gene mutant form results in increased susceptibility to Cadmium Chloride] which results in increased expression of TRP53 protein (PMID 23880315)
- [MT2 gene mutant form results in increased susceptibility to Cadmium Chloride] which results in increased phosphorylation of PLIN1 protein (PMID 23921151)
- MT2 protein results in increased susceptibility to Cadmium Chloride (PMID 16150881)
- NFE2L2 gene mutant form inhibits the reaction [Cadmium Chloride results in increased expression of MT2 mRNA] (PMID 26827822)
- NFE2L2 promotes the reaction [Cadmium Chloride results in increased expression of MT2 mRNA] (PMID 39938575)
- NFE2L2 promotes the reaction [Cadmium Chloride results in increased expression of MT2 protein] (PMID 39938575)
- [SU 6656 results in decreased activity of SRC protein] inhibits the reaction [Cadmium Chloride results in increased expression of MT2 protein] (PMID 23376140)
- [Tetradecanoylphorbol Acetate co-treated with [Cadmium Chloride results in increased abundance of Cadmium]] affects the expression of MT2 mRNA (PMID 31904401)
- [Verteporfin co-treated with XMU-MP-1] promotes the reaction [Cadmium Chloride results in increased expression of MT2 mRNA] (PMID 35027733)
- XMU-MP-1 promotes the reaction [Cadmium Chloride results in increased expression of MT2 mRNA] (PMID 35027733)
- zinc chloride promotes the reaction [Cadmium Chloride results in increased expression of MT2 mRNA] (PMID 16842966)
- [Cadmium Chloride results in increased abundance of Cadmium] which results in increased expression of MT3 mRNA (PMID 33387572, 36114956)
- MT3 affects the reaction [Cadmium Chloride affects the expression of NACC2 mRNA] (PMID 20371981)
- MT3 affects the reaction [Cadmium Chloride affects the expression of NLE1 mRNA] (PMID 20371981)
- MT3 affects the reaction [Cadmium Chloride affects the expression of NREP mRNA] (PMID 20371981)
- MT3 affects the reaction [Cadmium Chloride affects the expression of PLS3 mRNA] (PMID 20371981)
- MT3 affects the reaction [Cadmium Chloride affects the expression of POU3F1 mRNA] (PMID 20371981)
- MT3 affects the reaction [Cadmium Chloride affects the expression of PPP1R14B mRNA] (PMID 20371981)
- MT3 affects the reaction [Cadmium Chloride affects the expression of PRPF4B mRNA] (PMID 20371981)
- MT3 affects the reaction [Cadmium Chloride affects the expression of RHBDF1 mRNA] (PMID 20371981)
- MT3 affects the reaction [Cadmium Chloride affects the expression of S100A8 mRNA] (PMID 20371981)
- MT3 affects the reaction [Cadmium Chloride affects the expression of SAA1 mRNA] (PMID 20371981)
- MT3 affects the reaction [Cadmium Chloride affects the expression of SAA2 mRNA] (PMID 20371981)
- MT3 affects the reaction [Cadmium Chloride affects the expression of SFSWAP mRNA] (PMID 20371981)
- MT3 affects the reaction [Cadmium Chloride affects the expression of TAGLN2 mRNA] (PMID 20371981)
- MT3 affects the reaction [Cadmium Chloride affects the expression of TOP3B mRNA] (PMID 20371981)
- MT3 affects the reaction [Cadmium Chloride affects the expression of UTP6 mRNA] (PMID 20371981)
- MT3 affects the reaction [Cadmium Chloride affects the expression of VDAC1 mRNA] (PMID 20371981)
- MT3 affects the reaction [Cadmium Chloride affects the expression of VPS33B mRNA] (PMID 20371981)
- MT3 gene affects the susceptibility to Cadmium Chloride (PMID 20371981)
- [Cadmium Chloride results in increased abundance of Cadmium] which results in decreased expression of MTCH1 mRNA (PMID 37325564)
- [Cadmium Chloride results in increased abundance of Cadmium] which results in increased expression of MTCH1 mRNA (PMID 37236586)
- [Cadmium Chloride results in increased abundance of Cadmium] which results in increased expression of MTCH2 mRNA (PMID 37325564)
- [Cadmium Chloride results in increased abundance of Cadmium] which results in decreased expression of MTDH mRNA (PMID 37236586)
- [Cadmium Chloride results in increased abundance of Cadmium] which results in increased expression of MTF1 mRNA (PMID 31048218)
- [Cadmium Chloride results in increased abundance of Cadmium] which results in increased expression of MTFR1L mRNA (PMID 37236586)
- [Cadmium Chloride results in increased abundance of Cadmium] which results in increased expression of MTHFD1L mRNA (PMID 37236586)
- [Cadmium Chloride results in increased abundance of Cadmium] which results in decreased expression of MTHFD2 mRNA (PMID 37236586)
- [Cadmium Chloride results in increased abundance of Cadmium] which results in decreased expression of MTHFR mRNA (PMID 37236586)
- [Cadmium Chloride results in increased abundance of Cadmium] which results in increased expression of MTIF3 mRNA (PMID 37236586)
- [Cadmium Chloride results in increased abundance of Cadmium] which results in increased expression of MTM1 mRNA (PMID 37236586)
- [Cadmium Chloride results in increased abundance of Cadmium] which results in increased expression of MTMR14 mRNA (PMID 37236586)
- [Cadmium Chloride results in increased abundance of Cadmium] which results in increased expression of MTMR2 mRNA (PMID 37325564)
- [Cadmium Chloride results in increased abundance of Cadmium] which results in decreased expression of MTMR3 mRNA (PMID 37236586)
- 1,2-bis(2-aminophenoxy)ethane N,N,N',N'-tetraacetic acid acetoxymethyl ester inhibits the reaction [Cadmium Chloride results in increased phosphorylation of MTOR protein] (PMID 21544200)
- 4,6-dimorpholino-N-(4-nitrophenyl)-1,3,5-triazin-2-amine inhibits the reaction [Cadmium Chloride results in decreased phosphorylation of MTOR protein] (PMID 35843418)
- [Cadmium Chloride co-treated with TGFB1 protein] results in increased phosphorylation of MTOR protein (PMID 28342888)
- [Cadmium Chloride results in increased abundance of Cadmium] which results in increased expression of MTOR protein (PMID 36336208)
- Egtazic Acid inhibits the reaction [Cadmium Chloride results in increased phosphorylation of MTOR protein] (PMID 21544200)
- Sirolimus inhibits the reaction [[Cadmium Chloride co-treated with TGFB1 protein] results in increased phosphorylation of MTOR protein] (PMID 28342888)
- Sirolimus inhibits the reaction [[Cadmium Chloride results in increased abundance of Cadmium] which results in increased expression of MTOR protein] (PMID 36336208)
- Trifluoperazine inhibits the reaction [Cadmium Chloride results in increased phosphorylation of MTOR protein] (PMID 21544200)
- [Cadmium Chloride results in increased abundance of Cadmium] which results in increased expression of MTPN mRNA (PMID 37325564)
- [Cadmium Chloride results in increased abundance of Cadmium] which results in decreased expression of MTREX mRNA (PMID 37236586)
- [Cadmium Chloride results in increased abundance of Cadmium] which results in increased expression of MTRF1 mRNA (PMID 37236586)
- [Cadmium Chloride results in increased abundance of Cadmium] which results in increased expression of MT-RNR2 mRNA (PMID 37325564)
- [Cadmium Chloride results in increased abundance of Cadmium] which results in increased expression of MTSS1 mRNA (PMID 37236586)
- [Cadmium Chloride results in increased abundance of Cadmium] which results in increased expression of MTTP mRNA (PMID 34516972)
- [Cadmium Chloride results in increased abundance of Cadmium] which results in increased expression of MTTP protein (PMID 34516972)
